TFCP2: pathway-derived functional interactions
Reactome functional interaction network. Organism: Homo sapiens.

TFCP2 is functionally linked, without direction, to [same complex, shared input] HDAC1, YY1.